Type: peptide

Targets:
SST2 receptor [Sstr2] (agonist, full agonist; pIC50 9.8; mouse; PMID 8100350)
SST2 receptor [SSTR2] (agonist, full agonist; pKi 8.8; human; PMID 7988476)
SST3 receptor [SSTR3] (agonist, full agonist; pKi 8.8; human; PMID 7988476)
SST3 receptor [Sstr3] (agonist, full agonist; pKi 8.4; rat; PMID 9600011)
SST3 receptor [Sstr3] (agonist, full agonist; pIC50 9.1; mouse; PMID 8100350)
SST4 receptor [SSTR4] (agonist, full agonist; pKi 8.0; human; PMID 7988476)

Ligand: BIM 23068